Organism: Escherichia coli O6:H1 (strain CFT073 / ATCC 700928 / UPEC)

Sub-pathway: CTP from cytidine
Step 1 of 3: Uridine kinase, gene udk (c2593), UniProt P0A8F5, EC 2.7.1.48
  uridine + ATP = UMP + ADP + H(+) [RHEA:16825]
  cytidine + ATP = CMP + ADP + H(+) [RHEA:24674]
  Location: Cytoplasm

Pathway: CTP biosynthesis via salvage pathway (pyrimidine metabolism) in Escherichia coli O6:H1 (strain CFT073 / ATCC 700928 / UPEC).
